Reaction: Nitrophenylacetamide + glyoxylate = 4'-Nitrophenylacetyl-alpha-hydroxyglycine
Not balanced or not checked.
Compounds:
- Nitrophenylacetamide (MNXM1137460; sabiorkM:32109)
- glyoxylate (MNXM69; chebi:36655), C2HO3, charge -1, SMILES O=CC(=O)[O-]
- 4'-Nitrophenylacetyl-alpha-hydroxyglycine (MNXM1137461; sabiorkM:32110)

The same reaction in each source database:
- SABIO-RK: 4'-Nitrophenylacetyl-alpha-hydroxyglycine = Glyoxylate + Nitrophenylacetamide

Names: ureidoglycolate lyase
EC numbers: 4.3.2.3 (ureidoglycolate lyase)
Source identifiers: SABIO-RK 15748
MetaNetX MNXR195134
